Pathway figure: Dual roles of neutrophil extracellular traps (NETs) in tumor progression
Paper: Spatiotemporal dynamics of tumor-associated neutrophils: bridging the gap between cancer progression and immunotherapy. Xiangyuan Chu, et al. Mol Cancer. 2026;25(NA). PMC12918372, F2
Text mining of the figure suggests these Homo sapiens genes: CD69, CXCL1, CDH1, HMGB1, CD4

Caption: Dual roles of neutrophil extracellular traps (NETs) in tumor progression. This figure depicts the dual and context-dependent roles of NETs within the TME, highlighting both their anti-tumorigenic and pro-tumorigenic effects. Created in https://BioRender.com. (I) Anti-tumorigenic functions of NETs. NETs can immobilize tumor cells through integrin-mediated adhesion, thereby inhibiting migration and inducing necrotic cell death. In infectious settings, NETs enhance T cell immunity by upregulating activation markers CD25 and CD69 on CD4⁺ T cells, promoting ZAP70 phosphorylation, lowering the activation threshold, and augmenting T cell responsiveness. (II) Pro-tumorigenic functions of NETs. (A) Promotion of tumor invasion via proteolytic activity. NETs secrete neutrophil elastase (NE), which degrades the ECM to facilitates tumor metastasis. In addition, NETs release MMP-9 either directly or via neutrophil activation, further contributing to ECM degradation, disruption of endothelial barrier integrity, and promotion of tumor cell invasion and intravasation. Together, these proteolytic enzymes mediate ECM remodeling and indirectly enhance metastatic dissemination. (B) Regulation of tumor angiogenesis. NETs exert multifaceted effects on the tumor vasculature. NETs secrete MMP9 to induce endothelial cell apoptosis, enhance vascular permeability, and induce vascular leakage, providing conduits for cancer cell dissemination. In parallel, MMP-9 facilitates angiogenesis by remodeling the vascular microenvironment. Paradoxically, NETs can also occlude blood vessels, leading to impaired perfusion and hypoxia. Moreover, NETs upregulate the expression of endothelial adhesion molecules, including ICAM-1, VCAM-1, and E-selectin, which in turn activate endothelial cells and promote neutrophil chemotaxis into the TME. These processes collectively amplify tumor-associated inflammation and support disease progression. (C) Immunosuppressive mechanisms. NETs form a physical barrier by coating tumor cells, impeding CD8 + T cell infiltration. NET-associated DNA binds to the transmembrane and coiled-coil domains of CD8+ T cells, suppressing their cytotoxic function and inducing apoptosis. In parallel, the release of TGF-β1 by NETs establishes an immunosuppressive feedback loop that further attenuates anti-tumor immunity. Moreover, NETs enhance mitochondrial respiration in CD4⁺ T cells through Toll-like receptor 4 (TLR4) signaling, promoting the differentiation of Tregs and fostering an immune-permissive microenvironment conducive to tumor progression. (D) Facilitation of metastasis through molecular signaling. NETs promote tumor metastasis by downregulating E-cadherin and upregulating mesenchymal proteins, thereby promoting epithelial–mesenchymal transition (EMT). High mobility group box 1 (HMGB1) released from NETs binds to the receptor for advanced glycation end products (RAGE) on cancer cells, activating the NF-κB signaling pathway and inducing interleukin-8 (IL-8) secretion. This, in turn, recruits additional neutrophils and sustains NET formation. Following chemotherapy, cancer cells release IL-1β, triggering NET formation. These NETs subsequently activate TGF-β signaling via integrin-αvβ1, enhancing cancer cell chemoresistance and inducing EMT, ultimately promoting cancer cell invasion and dissemination
